Ligand: Cartpt
Organism: Mus musculus
Protein name: Cocaine- and amphetamine-regulated transcript protein

Receptors in cell-cell communication lists:
1. Ceacam1 (Cell adhesion molecule CEACAM1): listed by NicheNet v1; predicted